# Rv1985c regulon

Organism: Mycobacterium tuberculosis H37Rv
Source: CoryneRegNet 7

Activated targets (1):
- Rv1985c, HTH-type transcriptional regulator: experimental (Minch et al. 2015), PMID 25581030

Repressed targets (2):
- echA14 (Rv2486), enoyl-CoA hydratase EchA14: experimental (Minch et al. 2015), PMID 25581030
Operon starting at Rv1023
  - trcR (Rv1033c), two component transcriptional regulator TrcR: experimental (Minch et al. 2015), PMID 25581030

Regulator gene: HTH-type transcriptional regulator
